# galactose PTS system EIIB component
KEGG ortholog K20113
Symbol: gatB
EC: 2.7.1.204

Reactions catalysed
  Protein N(pi)-phospho-L-histidine + D-Galactose <=> Protein histidine + D-Galactose 6-phosphate (R11171)

Pathways
  Phosphotransferase system (PTS) (map02060)

Functional classification
  KEGG Orthology (KO) > Brite Hierarchies > Protein families: signaling and cellular processes > Transporters
  Enzymes > 2. Transferases > 2.7  Transferring phosphorus-containing groups > 2.7.1  Phosphotransferases with an alcohol group as acceptor > 2.7.1.204  protein-Npi-phosphohistidine---D-galactose phosphotransferase
  Transporters > Phosphotransferase system (PTS) > Enzyme II > Galactose-specific II component

Cross-references
  GO: 0008982
  TC: 4.A.5

References
  Zeng L et al. Two gene clusters coordinate galactose and lactose metabolism in Streptococcus gordonii. Appl Environ Microbiol 78:5597-605 (2012) doi:10.1128/AEM.01393-12
  Zeng L et al. A galactose-specific sugar: phosphotransferase permease is prevalent in the non-core genome of Streptococcus mutans. Mol Oral Microbiol 28:292-301 (2013) doi:10.1111/omi.12025
